SPAG1 (Homo sapiens): relations recorded in Comparative Toxicogenomics Database
This database curates links between chemicals and genes. Its gene-to-gene pairs are inferred by rule, often only because both genes are linked to the same chemical, so the cited papers may not show a direct effect.

SPAG1 has its expression controlled by NOG [PMID 27188386]; PIK3CA [PMID 20453058].
SPAG1 has its state changed by ADIPOQ [PMID 19081562, 27156127]; AKR1C3 [PMID 19010312, 20036328, 27156127]; BMP15 [PMID 22366471, 27156127]; BMP2 [PMID 23313114, 27156127]; CGA [PMID 19501113, 20378682, 22451503, 27156127]; CGB3 [PMID 8263139, 18191855, 19368227, 20130263, 22429990, 22461451 and 2 more]; CGB5 [PMID 8263139, 18191855, 19368227, 20130263, 22429990, 22461451 and 2 more]; CGB8 [PMID 8263139, 18191855, 19368227, 20130263, 22429990, 22461451 and 2 more]; COMT [PMID 15288375, 27156127]; CYP19A1 [PMID 9435150, 16024248, 16030167, 16054388, 16569475, 21259292 and 4 more]; CYP1A1 [PMID 27156127, 31374317]; CYP2C19 [PMID 9714305, 27156127]; ESR1 [PMID 16061840, 27156127]; ESRRA [PMID 20351196, 27156127]; FGF8 [PMID 27156127]; FGF9 [PMID 22798350, 27156127]; FSHB [PMID 8263139, 17028438, 18535249, 19081562, 19501113, 22067323 and 12 more]; GDF9 [PMID 22366471, 27156127]; HSD17B1 [PMID 16054388, 18855374, 27156127]; HSD17B12 [PMID 16166196, 17280614, 17641292, 27156127]; HSD17B2 [PMID 16054388, 27156127]; HSD17B4 [PMID 16054388, 27156127]; HSD17B7 [PMID 16054388, 27156127]; IGF1 [PMID 17656051, 19081562, 21239528, 21315524, 22798350, 23152920 and 2 more]; IGF2 [PMID 24055520, 27156127].
SPAG1 has its state changed by LHB [PMID 8263139, 19394185, 23433069, 27156127]; NAMPT [PMID 23315983, 27156127]; PRL [PMID 2943108, 12650681, 27156127]; SULT1E1 [PMID 27156127]; TGFB1 [PMID 18635743, 27156127]; TNF [PMID 16030167, 27156127].
SPAG1 is affected by 17beta-estradiol [PMID 27156127]; FR900359 [PMID 37730182]; Lactic Acid [PMID 30851411]; N(alpha)-methyl-L-tryptophan [PMID 31054353]; Resveratrol [PMID 26667767]; aflatoxin B1 [PMID 19770486, 20106945, 21632981, 27153756, 30157460]; all-trans-retinoic acid [PMID 33167477]; amiodarone [PMID 19774075]; arsenite(3-) [PMID 22959463]; benzo[a]pyrene [PMID 20106945, 21632981, 21871943, 32234424, 34015484]; butanal [PMID 26079696]; caffeine [PMID 35688186]; calcitriol [PMID 16002434, 21592394]; cisplatin [PMID 27392435]; cobalt dichloride [PMID 19376846]; cyclosporin A [PMID 20106945, 25562108, 27989131]; dorsomorphin [PMID 27188386]; entinostat [PMID 26272509, 27188386]; hexadecanoic acid [PMID 28073184]; ivermectin [PMID 32959892]; lipopolysaccharide [PMID 26667767]; mercury dibromide [PMID 26272509, 27188386]; mifepristone [PMID 17584828]; panobinostat [PMID 27188386]; paracetamol [PMID 22230336, 33387578].
SPAG1 is affected by phenylmercury acetate [PMID 26272509, 27188386]; quercetin [PMID 21632981]; testosterone [PMID 21592394]; trichostatin A [PMID 24935251]; valproic acid [PMID 23179753, 24383497, 24935251, 26272509, 27188386, 28001369]; vorinostat [PMID 27188386].
SPAG1 is in a complex with ESR1.